EC 3.1.1.80: acetylajmaline esterase (BRENDA)
KEGG pathways: Biosynthesis of secondary metabolites; Indole alkaloid biosynthesis
MetaCyc pathways: ajmaline and sarpagine biosynthesis

Protein:
- Rauvolfia verticillata, Rauvolfia serpentina [Ruppert 2005, Polz 1987]
- AAE (Q3MKY2) (L. Benth. ex Kurz); Rauvolfia serpentina [Ruppert 2005]

Substrates and products:
- 17-O-acetylajmaline + H2O -> ajmaline + acetate; Rauvolfia verticillata [Ruppert 2005]
- 17-O-acetylajmaline + H2O -> ajmaline + acetate (84.2% of the activity with 17-O-acetylnorajmaline); Rauvolfia serpentina [Polz 1987]
- 17-O-acetylnorajmaline + H2O -> norajmaline + acetate; Rauvolfia serpentina [Polz 1987]
- 17-O-acetylnorajmaline + H2O -> norajmaline + acetate (70.2% of the activity with 17-O-acetylajmaline); Rauvolfia verticillata [Ruppert 2005]
- 17-O-acetyltetraphyllicine + H2O -> ? (86% of the activity with 17-O-acetylnorajmaline); Rauvolfia serpentina [Polz 1987]

Inhibitors (-):
- 2,2'-dithiodipyridine (0.5 mM, 30-40% inhibition); Rauvolfia serpentina [Polz 1987]
- 5,5'-dithiobis(2-nitrobenzoic acid) (0.5 mM, 30-40% inhibition); Rauvolfia serpentina [Polz 1987]
- iodoacetamide (0.5 mM, 30-40% inhibition); Rauvolfia serpentina [Polz 1987]

KM:
- 0.12 mM for 17-O-acetylajmaline; Rauvolfia verticillata [Ruppert 2005]
- 0.7 mM for 17-O-acetylnorajmaline; Rauvolfia verticillata [Ruppert 2005]

Specific activity:
- 0.0364 µmol/min/mg; Rauvolfia serpentina [Polz 1987]
- 2.484 µmol/min/mg; Rauvolfia verticillata [Ruppert 2005]

Source tissue:
- cell suspension culture; Rauvolfia verticillata, Rauvolfia serpentina [Ruppert 2005, Polz 1987]
- leaf; Rauvolfia serpentina [Polz 1987]

Subunits:
- monomer (1 * 40000, SDS-PAGE); Rauvolfia verticillata [Ruppert 2005]

Molecular weight:
- 33000 Da (gel filtration); Rauvolfia serpentina [Polz 1987]
- 40000 Da (gel filtration); Rauvolfia verticillata [Ruppert 2005]

pH optimum:
- 7.5; Rauvolfia serpentina [Polz 1987]
- 8; Rauvolfia verticillata [Ruppert 2005]

pH range:
- 6.3-8.5 (pH 6.3: about 50% of maximal activity, pH 8.5: about 50% of maximal activity); Rauvolfia serpentina [Polz 1987]
- 6.5-9.8 (pH 6.5 and pH 9.8: about 50% of maximal activity); Rauvolfia verticillata [Ruppert 2005]

Temperature optimum:
- 37 °C; Rauvolfia serpentina [Polz 1987]
- 53 °C; Rauvolfia verticillata [Ruppert 2005]

pI:
- 4.9 (isoelectric focusing); Rauvolfia serpentina [Polz 1987]
- 7.65 (calculated from sequence); Rauvolfia verticillata [Ruppert 2005]

Stability:
- 4°C, at the stage of a 150fold enrichment in 0.1 M phosphate buffer, pH 7.0, 1 mM dithiothreitol, half-life: 21 days; Rauvolfia serpentina [Polz 1987]

Cloning:
- the expression in Escherichia coli failed although a wide range of conditions were tested. With a virus-based plant expression system, it was possible to express the enzyme functionally in leaves of Nicotiana benthamiana Domin. An extraordinarily high enzyme activity is detected in the Nicotiana tissue, which exceeds that in Rauvolfia cell suspension cultures about 20fold; Rauvolfia verticillata [Ruppert 2005]

Purification:
- partial; Rauvolfia serpentina [Polz 1987]

References:
[Ruppert 2005] Ruppert, M.; Woll, J.; Giritch, A.; Genady, E.; Ma, X.; Stöckigt, J. Functional expression of an ajmaline pathway-specific esterase from Rauvolfia in a novel plant-virus expression system (2005), Planta, 222, 888-898.
[Polz 1987] Polz, L.; Schubel, H.; Stockigt, J. Characterization of 2beta(R)-17-O-acetylajmalan: acetylesterase - a specific enzyme involved in the biosynthesis of the Rauwolfia alkaloid ajmaline (1987), Z. Naturforsch. C, 42, 333-342.